Candidate Homo sapiens genes, from OCR of the figure and alias matching: DLEU2, ELF3, NOTCH3

Caption: Schematic representation of the underlying mechanisms governing Huaier's anti-tumor effects via modulation of the DLEU2/miR-212-5p/ELF3 signaling pathway
Paper: Huaier suppresses cell viability, migration and invasion in human non-small cell lung cancer via lncRNA DLEU2/miR-212-5p/ELF3 axis. Tangwei Wu, et al. Int J Med Sci. 2024;21(2). PMC10758155, F6
Pathway figure: Huaier suppresses cell viability, migration and invasion in human non-small cell lung cancer via lncRNA DLEU2/miR-212-5p/ELF3 axis
